TFAP2B (Homo sapiens): relations recorded in Comparative Toxicogenomics Database
This database curates links between chemicals and genes. Its gene-to-gene pairs are inferred by rule, often only because both genes are linked to the same chemical, so the cited papers may not show a direct effect.

TFAP2B has its expression controlled by BMP4 [PMID 34480604]; EGF [PMID 34480604]; FGF2 [PMID 34480604]; FGF9 [PMID 34480604]; INHBA [PMID 34480604]; NOG [PMID 27188386].
TFAP2B is affected by Butylparaben [PMID 37690743]; CGP 52608 [PMID 28238834]; CHIR 99021 [PMID 34480604]; L-ascorbic acid 2-phosphate [PMID 34480604]; Manganese [PMID 17175027]; XAV939 [PMID 34480604]; aflatoxin B1 [PMID 27153756]; all-trans-retinoic acid [PMID 23724009]; arotinoid acid [PMID 34480604]; atrazine [PMID 22378314, 25929836]; belinostat [PMID 26272509, 27188386]; benzo[a]pyrene [PMID 22228805, 22316170, 27901495]; cadmium atom [PMID 21120746]; cortisol [PMID 34480604]; dorsomorphin [PMID 27188386]; ethylparaben [PMID 37690743]; hydrogen peroxide [PMID 21179406]; lead(0) [PMID 28903495]; manganese(II) chloride [PMID 17175027]; mercury dibromide [PMID 27188386]; methylmercury chloride [PMID 28001369]; methylparaben [PMID 37690743]; nickel atom [PMID 14575637, 24768652, 25583101]; p-chloromercuribenzoic acid [PMID 26272509]; panobinostat [PMID 26272509, 26733615, 27188386].
TFAP2B is affected by paracetamol [PMID 26690555]; sulindac sulfide [PMID 16184548]; thapsigargin [PMID 22378314]; trichostatin A [PMID 14575637, 24935251, 26272509, 27188386]; tunicamycin [PMID 22378314]; valproic acid [PMID 15901671, 23179753, 24383497, 24935251, 26272509, 27188386 and 3 more]; vorinostat [PMID 26272509, 27188386]; zoledronic acid [PMID 24714768].
TFAP2B is in a complex with RORA.